D-cysteine(out) + L-alanine(in) = D-cysteine(in) + L-alanine(out)
Rhea reaction RHEA:74055

Left side:
- D-cysteine [D-cysteine zwitterion] (outside): CHEBI:35236; formula C3H7NO2S, charge 0; SMILES [NH3+][C@H](CS)C(=O)[O-]
- L-alanine [L-alanine zwitterion] (inside): CHEBI:57972; formula C3H7NO2, charge 0; SMILES C[C@H]([NH3+])C(=O)[O-]
Right side:
- D-cysteine [D-cysteine zwitterion] (inside): CHEBI:35236; formula C3H7NO2S, charge 0; SMILES [NH3+][C@H](CS)C(=O)[O-]
- L-alanine [L-alanine zwitterion] (outside): CHEBI:57972; formula C3H7NO2, charge 0; SMILES C[C@H]([NH3+])C(=O)[O-]
Reaction SMILES (left to right): [NH3+][C@H](CS)C(=O)[O-].C[C@H]([NH3+])C(=O)[O-]>>[NH3+][C@H](CS)C(=O)[O-].C[C@H]([NH3+])C(=O)[O-]
Status: approved, transport across a membrane, chemically balanced.

Enzymes curated in Swiss-Prot (3 proteins, 3 organisms):
- Mus musculus (Mouse): Slc7a10, Asc-type amino acid transporter 1 (P63115; experimental; PMID:10734121)
- Homo sapiens (Human): SLC7A10, Asc-type amino acid transporter 1 (Q9NS82; by similarity)
- Rattus norvegicus (Rat): Slc7a10, Asc-type amino acid transporter 1 (P63116; by similarity)

Literature: PMID:10734121
